cobalt ferrite
Mus musculus, Comparative Toxicogenomics Database, MeSH C569492

Effects on cell and tissue processes:
- [Polyethyleneimine co-treated with cobalt ferrite analog] results in increased cell death, in Skin, Cell Line, Tumor (PMID 28223195)
- [Polyethyleneimine co-treated with cobalt ferrite analog] results in increased reactive oxygen species biosynthetic process, in Skin, Cell Line, Tumor (PMID 28223195)
